Relations of Homo sapiens VANGL1 in Comparative Toxicogenomics Database, through Pathway Commons
This database curates links between chemicals and genes. Its gene-to-gene pairs are inferred by rule, often only because both genes are linked to the same chemical, so the cited papers may not show a direct effect.

VANGL1 has its expression controlled by NOG [PMID 27188386].
VANGL1 is affected by (-)-epigallocatechin 3-gallate [PMID 22079256]; 4,4'-sulfonyldiphenol [PMID 31601247, 31945527]; Arsenic Trioxide [PMID 20458559]; CGP 52608 [PMID 28238834]; FR900359 [PMID 37730182]; Glyphosate [PMID 31295307]; N(alpha)-methyl-L-tryptophan [PMID 31054353]; acrolein [PMID 32699268]; all-trans-retinoic acid [PMID 33167477]; alpha-pinene [PMID 32699268]; aristolochic acid A [PMID 33212167]; benzo[a]pyrene [PMID 27901495]; benzo[a]pyrene diol epoxide I [PMID 19150397, 20382639]; bisphenol F [PMID 31601247]; caffeine [PMID 35688186]; copper(II) sulfate [PMID 19549813]; coumarin [PMID 35688186]; cyclosporin A [PMID 25562108]; dorsomorphin [PMID 27188386]; doxorubicin [PMID 29803840]; formaldehyde [PMID 23649840]; fulvestrant [PMID 31601247]; iron dichloride [PMID 35984750]; ivermectin [PMID 32959892]; leflunomide [PMID 28988120].
VANGL1 is affected by methyl methanesulfonate [PMID 23649840]; ozone [PMID 32699268]; paraquat [PMID 28619522]; phenylmercury acetate [PMID 26272509, 27188386]; potassium chromate [PMID 22079256]; quercetin [PMID 21632981]; sodium arsenite [PMID 28595984, 34032870]; sunitinib [PMID 31533062]; thimerosal [PMID 27188386]; trichostatin A [PMID 24935251]; valproic acid [PMID 24935251, 25979313, 29154799]; volatile organic compound [PMID 32699268]; zoledronic acid [PMID 20977926].
VANGL1 is in a complex with RORA.